DGKA (Diacylglycerol kinase alpha, P23743), Homo sapiens

Lipid metabolism enzyme curated in SwissLipids (SLP:000000555). Curated reactions: 3.

1. 1-O-hexadecyl-2-(5Z,8Z,11Z,14Z-eicosatetraenoyl)-sn-glycerol + ATP => H+ + ADP + 1-O-hexadecyl-2-(5Z,8Z,11Z,14Z-eicosatetraenoyl)-sn-glycero-3-phosphate (RHEA:40404)
2. 1,2-di-(9Z-octadecenoyl)-sn-glycerol + ATP => 1,2-di-(9Z-octadecenoyl)-sn-glycero-3-phosphate + ADP + H+ (RHEA:40328)
3. ATP + 1-octadecanoyl-2-(5Z,8Z,11Z,14Z-eicosatetraenoyl)-sn-glycerol => H+ + ADP + 1-octadecanoyl-2-(5Z,8Z,11Z,14Z-eicosatetraenoyl)-sn-glycero-3-phosphate (RHEA:40324)